Pathway: L-arginine degradation via ADI pathway
Organism: Chelativorans sp. (strain BNC1)

Class: Amino-acid degradation

Sub-pathway: carbamoyl phosphate from L-arginine
Step 1 of 2: Arginine deiminase, gene arcA (Meso_2241), UniProt Q11G43, EC 3.5.3.6
  L-arginine + H2O = L-citrulline + NH4(+) [RHEA:19597]
  Location: Cytoplasm
  Evidence for the pathway: by sequence model
